Molecular Rationale of Insect-Microbes Symbiosis—From Insect Behaviour to Mechanism
Molecular Rationale of Insect-Microbes Symbiosis—From Insect Behaviour to Mechanism. Sujata Singh, et al. Microorganisms. 2021 Dec;9(12):2422. PMC8707026, F1

Depictions of different mechanisms involved in the maintenance of microbial homeostasis in the insect gut. The microbial homeostasis is attained by AMPs and reactive oxygen species (ROS) production. The Imd pathway is activated during high viral loads by recognising bacteria-derived peptidoglycan by the cell surface protein (PGRP-LC) and cytoplasmic receptor (PGRP-LE). PGRP-SD enhances Imd pathway signalling. AMPs are produced by the Imd pathway in the gut. Texts written in red are the negative regulators of the Imd pathway. Duox (member of NADPH oxidase family) produces ROS. It is mainly regulated by the Duox activity pathway and Duox expression pathway. Recently, MESH-regulated Duox activity has also been reported. Besides Imd pathway-mediated AMP production, the JAK/STAT pathway also produces a few AMPs. The combining of Upd molecules (cytokines) to the Dome receptor activates JAK/STAT signalling. Ptp61F and Socs36E are the negative regulators of the JAK/STAT pathway. The text written in green describes the regulatory aspect of different mechanisms in microbial homeostasis. DAP PGN—Diaminopimelic acid (DAP)-type peptidoglycan (PGN), PGRP—PGN recognition peptide, AMPs—antimicrobial peptides, Dome—domeless, Hop—hopscotch, Upd—unpaired, and TRAF3—Tumour necrosis factor receptor (TNFR)-associated factor 3. Pathogen—. Beneficial or commensal bacteria .

Automatic matches of the figure's words to Homo sapiens gene names (unchecked): TF, CAT, TRAF3
